Automatic matches of the figure's words to Homo sapiens gene names (unchecked): TWIST1, SNAI1, ITK, SLC22A3, AKT1, AKT2, AKT3, G6PC1, MTOR, PIK3CA, PIK3CB, PIK3CD, PIK3CG, PIK3R3, PIK3R4, PIK3R5, PIK3R6, PIK3R1, PIK3R2, CDH1, FZR1, EIF4EBP1, HIF1A, VEGFA, VEGFB, VEGFC, VEGFD, PGF

Caption: Simplified schematic diagram indicates the potential role of G6PC in regulating the progression by AKT/mTOR pathway in CC
Paper: G6PC indicated poor prognosis in cervical cancer and promoted cervical carcinogenesis in vitro and in vivo. Kun Zhu, et al. Reprod Biol Endocrinol. 2022;20:50. PMC8915493, F7
Pathway figure: G6PC indicated poor prognosis in cervical cancer and promoted cervical carcinogenesis in vitro and in vivo
